Positive feedback regulation of type I IFN response mediated by IFNd-induced IRF3 and IRF7 activation in large yellow croaker
Identification of Two Subgroups of Type I IFNs in Perciforme Fish Large Yellow Croaker Larimichthys crocea Provides Novel Insights into Function and Regulation of Fish Type I IFNs. Yang Ding, et al. Front Immunol. 2016;7:343. PMC5013148, F9

Positive feedback regulation of type I IFN response mediated by IFNd-induced IRF3 and IRF7 activation in large yellow croaker. The large yellow croaker IFNd induced the expression of itself and IFNh by activating IRF3 and IRF7. The dimeric form of IRF3 and IRF7 or IRF7 may be transported into the nucleus and bind to the corresponding sites in the IFNd promoter, thus upregulating the expression of IFNd. The activated IRF3 binds to the IRF3 site 1 (−171bp) present in the IFNh promoter and induces the expression of IFNh. In contrast, the large yellow croaker IFNh has no effect on the expression of itself and IFNd and expression and phosphorylation of IRF3 and IRF7. Both, IFNd and IFNh, are able to induce the expression of ISGs, including MxA and PKR, possibly through the Jak–Stat pathway.

Possible Homo sapiens genes, matched automatically to the figure's text: IRF3, IRF7, STAT1, STAT2
